EC 3.5.1.31, formylmethionine deformylase (SABIO-RK enzyme)
Other names: N-formyl-L-methionine amidohydrolase
Class: Hydrolases > Acting on carbon-nitrogen bonds, other than peptide bonds > In linear amides

Reactions measured:
- H2O + N-Formyl-L-methionine <-> L-Methionine + Formate